Organism: Bifidobacterium animalis subsp. lactis (strain AD011)

Sub-pathway: dUMP from dCTP
Step 1 of 1: dCTP deaminase, dUMP-forming, gene dcd (BLA_1529), UniProt B8DUY2, EC 3.5.4.30
  dCTP + 2 H2O = dUMP + NH4(+) + diphosphate [RHEA:19205]
  Evidence for the pathway: by sequence model

Pathway: dUMP biosynthesis (pyrimidine metabolism) in Bifidobacterium animalis subsp. lactis (strain AD011).
